Automatic matches of the figure's words to Homo sapiens gene names (unchecked): LITAF

Caption: Metabolic pathway of isoflavone metabolites detected in serum after the ingestion of boiled soybean (BS) or Cheonggukjang (CGJ).
Paper: Nutrikinetics of Isoflavone Metabolites After Fermented Soybean Product (Cheonggukjang) Ingestion in Ovariectomized Mice. Da‐Hye Lee, et al. Mol Nutr Food Res. 2017 Dec;61(12):1700322. PMC6139428, Figure 1
Pathway figure: Metabolic pathway of isoflavone metabolites detected in serum after the ingestion of boiled soybean (BS) or Cheonggukjang (CGJ)
